MNXR199395: methoxylated aromatic compound--corrinoid protein Co-methyltransferase

Reaction: 3,4-dihydroxybenzoate + a [methyl-Co(III) methoxylated-aromatic-compound-specific corrinoid protein] = a [Co(I) methoxylated-aromatic-compound-specific corrinoid protein] + H(+) + vanillate
Mass and charge balanced.
Compounds:
- 3,4-dihydroxybenzoate (MNXM1137687; chebi:36241), C7H5O4, charge -1, SMILES O=C([O-])C1=CC(O)=C(O)C=C1
- a [methyl-Co(III) methoxylated-aromatic-compound-specific corrinoid protein] (MNXM1561000; metacycM:Methyl-MtoC-Proteins), C55H82CoN14O9*2, charge 1, SMILES [*]N[C@@H](CC1=CNC=[N+]1[Co-3]123(C)N4C5=C(C)C6=[N+]1C(=CC1=[N+]2C(=C(C)C2=[N+]3[C@@](C)([C@H]4[C@H](CC(N)=O)[C@@]5(C)CCC(=O)NC[C@@H](C)O)[C@@](C)(CC(N)=O)[C@@H]2CCC(N)=O)[C@@](C)(CC(N)=O)[C@@H]1CCC(N)=O)C(C)(C)[C@@H]6CCC(N)=O)C([*])=O
- a [Co(I) methoxylated-aromatic-compound-specific corrinoid protein] (MNXM1562799; metacycM:Co1-MtoC-Proteins), C54H79CoN14O9*2, charge 0, SMILES [*]N[C@@H](CC1=CNC=[N+]1[Co-4]123N4C5=C(C)C6=[N+]1C(=CC1=[N+]2C(=C(C)C2=[N+]3[C@@](C)([C@H]4[C@H](CC(N)=O)[C@@]5(C)CCC(=O)NC[C@@H](C)O)[C@@](C)(CC(N)=O)[C@@H]2CCC(N)=O)[C@@](C)(CC(N)=O)[C@@H]1CCC(N)=O)C(C)(C)[C@@H]6CCC(N)=O)C([*])=O
- H(+) (MNXM1; mnx:PROTON), H, charge 1, SMILES [H+]
- vanillate (MNXM982; chebi:16632), C8H7O4, charge -1, SMILES COC1=C(O)C=CC(C(=O)[O-])=C1
EC numbers: 2.1.1.382 (methoxylated aromatic compound--corrinoid protein Co-methyltransferase)

The same reaction in each source database:
- MetaCyc RXN-22571: vanillate + a [Co(I) methoxylated-aromatic-compound-specific corrinoid protein] + H+ => protocatechuate + a [methyl-Co(III) methoxylated-aromatic-compound-specific corrinoid protein]
